Curated chemical-gene interactions, Comparative Toxicogenomics Database
Organism: Bos taurus

The compound results in increased phosphorylation of protein:
- ALB (PMID 10350651)

Compound: hydroxopentaamminechromium(III)complex (MeSH C119703)
